# copper resistance protein C
KEGG ortholog K07156
Symbol: copC, pcoC

Functional classification
- KEGG Orthology (KO) > Brite Hierarchies > Protein families: signaling and cellular processes > Transporters
- Transporters > Other transporters > Others

Genes in model organisms
- Escherichia coli K-12 MG1655: yobA

Cross-references
- COG: COG2372
- TC: 9.B.62.2

References
- Arguello JM et al. Mechanisms of copper homeostasis in bacteria. Front Cell Infect Microbiol 3:73 (2013) doi:10.3389/fcimb.2013.00073
